Organism: Escherichia coli (strain ATCC 8739 / DSM 1576 / NBRC 3972 / NCIMB 8545 / WDCM 00012 / Crooks)

Sub-pathway: protein N(6)-(lipoyl)lysine from lipoate
Step 1 of 2: Lipoate-protein ligase A, gene lplA (EcolC_3670), UniProt B1IS33, EC 6.3.1.20
  L-lysyl-[lipoyl-carrier protein] + (R)-lipoate + ATP = N(6)-[(R)-lipoyl]-L-lysyl-[lipoyl-carrier protein] + AMP + diphosphate + H(+) [RHEA:49288]
  Location: Cytoplasm
  Evidence for the pathway: by sequence model
Step 2 of 2: Lipoate-protein ligase A, gene lplA (EcolC_3670), UniProt B1IS33, EC 6.3.1.20
  L-lysyl-[lipoyl-carrier protein] + (R)-lipoate + ATP = N(6)-[(R)-lipoyl]-L-lysyl-[lipoyl-carrier protein] + AMP + diphosphate + H(+) [RHEA:49288]
  Location: Cytoplasm
  Evidence for the pathway: by sequence model

Pathway: protein lipoylation via exogenous pathway (protein modification) in Escherichia coli (strain ATCC 8739 / DSM 1576 / NBRC 3972 / NCIMB 8545 / WDCM 00012 / Crooks).
